Organism: Mus musculus

Ligands in cell-cell communication lists:
- Igf1 (Insulin-like growth factor 1): listed by NicheNet v1

Receptor: Trpv2
Protein name: Transient receptor potential cation channel subfamily V member 2